TEX261 (Homo sapiens): relations recorded in Comparative Toxicogenomics Database
This database curates links between chemicals and genes. Its gene-to-gene pairs are inferred by rule, often only because both genes are linked to the same chemical, so the cited papers may not show a direct effect.

TEX261 has its expression controlled by NOG [PMID 27188386].
TEX261 is affected by Arsenic Trioxide [PMID 20458559]; CGP 52608 [PMID 28238834]; acrylamide [PMID 32763439]; aristolochic acid A [PMID 33212167]; atrazine [PMID 22378314]; copper(II) sulfate [PMID 19549813]; dorsomorphin [PMID 27188386]; doxorubicin [PMID 29803840]; lead(0) [PMID 28903495]; paracetamol [PMID 22230336]; titanium dioxide [PMID 34973136]; valproic acid [PMID 23179753, 25192806, 25979313, 26272509, 27188386].
TEX261 is in a complex with RORA.